MNXR169648: noroxomaritidine synthase

Reaction: reduced [NADPH--hemoprotein reductase] + 4'-O-methylnorbelladine + O2 = oxidized [NADPH--hemoprotein reductase] + (10bR,4aS)-noroxomaritidine + 2 H2O
Not balanced or not checked.
EC numbers: 1.14.19.50 (noroxomaritidine synthase)

The same reaction in each source database:
- Rhea 51260: 4'-O-methylnorbelladine + reduced [NADPH--hemoprotein reductase] + O2 = (10bR,4aS)-noroxomaritidine + oxidized [NADPH--hemoprotein reductase] + 2 H2O + H(+)
